# RHOQ
Type: protein
Organism: Homo sapiens
Identifier: P17081
Protein name: Rho-related GTP-binding protein RhoQ

Targets:
1. RHOQ up-regulates SLC2A4 (indirect). PMID 12242347
2. RHOQ up-regulates EXOC7 by binding. PMID 12687004